VEGFA
Organism: Homo sapiens
Protein name: Vascular endothelial growth factor A, long form

Ligands in cell-cell communication lists:
1. FLT1 (Vascular endothelial growth factor receptor 1): listed by HPMR (via LIANA); most lists have ligand and receptor the other way round
2. KDR (Vascular endothelial growth factor receptor 2): listed by HPMR (via LIANA); most lists have ligand and receptor the other way round